Candidate Homo sapiens genes, from OCR of the figure and alias matching: MT-CO2, IL6, CXCL12, TLR4, HLA-DRB1, IL13, HMOX1, DR1, TH, COMT, CAT, UGT1A1

Caption: Dopamine and bilirubin metabolism, biological effects, and shared signaling pathway. (a) Cartoon showing dopamine (left) and bilirubin (right) metabolism. (b) Cartoon resuming the principal effectors of DA dysregulation in neuropsychiatric and neurodegenerative conditions described in this paper (left), and the potential beneficial effects of YPS based both on clinic and experimental information (right), and the main signaling pathway shared between the neurologic conditions and YPs (middle). ↑: increase; ↓: decrease; TH: tyrosine hydroxylase; L-DOPA: L-dihydroxyphenylalanine; DA: dopamine; MAO: monoamine oxidase; DOPAL: 3,4-dihydroxyphenylacetaldehyde; ALDH: aldehyde dehydrogenases; DOPAC: 3,4-dihydroxyphenylacetic acid; COMT: catechol-o-methyltransferase; HVA: homovanilic acid. Heme: hemoglobin; HMOX: heme oxygenase; BV: biliverdin; BLVR: biliverdin reductase; UCB: unconjugated bilirubin («bilirubin»); UGT1a1: uridine-glucuronosyl transferase 1a1; CB: conjugated bilirubin; ROS: reactive oxygen species; noOS: unreactive oxygen species; PD: Parkinson’s disease; NOS: nitrogen reactive species; COX2: cyclooxygenase 2; CXCL12: C-X-C motif chemokine ligand 12; TNF: tumor necrosis factor; IL: interleukin; TLR4: Toll-Like Receptor 4; MAPK: mitogen-activated protein kinase; NFkβ: Nuclear factor NF-kappa-B; RE: responsive elements; TNF-R1: tumor necrosis factor receptor 1; ADHD: attention deficit hyperactivity disorder; ASD: autism spectrum disorder; IFN: interferon; Dp: depression; PPAR: peroxisome proliferator-activated receptors; Add: addiction; DR5: dopamine receptor 5; MS: multiple sclerosis; Sch: schizophrenia; EAE: experimental autoimmune encephalomyelitis (model of MS. multiple sclerosis).
Paper: Inflammation, Dopaminergic Brain and Bilirubin. Sri Jayanti, et al. Int J Mol Sci. 2023 Jul;24(14):11478. PMC10380707, F2
Pathway figure: Inflammation, Dopaminergic Brain and Bilirubin
